Possible Homo sapiens genes, matched automatically to the figure's text: PTEN, TSC1, TSC2, RHEB, MDM2, MYC, TP53

Caption: Growth factor signaling pathway. Upon growth factor engaging to growth factor receptor, receptor tyrosine kinase (RTK) activates both PI3K-AKT-mTOR pathway and RAS-RAF-MEK-ERK pathway. Myc is activated downstream of ERK. Oncogenes are framed with green burst and tumor suppressor genes are framed with red octagon. Both pathways collectively drive synthesis of macromolecules and bioenergetics molecules to promote cell growth and proliferation.
Paper: MYC and metabolism on the path to cancer. Annie L. Hsieh, et al. Semin Cell Dev Biol. ;43:11-21. PMC4818970, Fig. 3
Pathway figure: Growth factor signaling pathway
